Key components of the mammalian HH signalling pathway
Cooperative integration between HEDGEHOG-GLI signalling and other oncogenic pathways: implications for cancer therapy. Silvia Pandolfi, et al. Expert Rev Mol Med. 2015;17:e5. PMC4836208, F1

Key components of the mammalian HH signalling pathway. In absence of HH ligands (a), PTCH inhibits SMO by preventing its entry into the primary cilium. GLI proteins are phosphorylated by PKA, GSK3β and CK1, which create binding sites for the E3 ubiquitin ligase β-TrCP. GLI3 and, to a lesser extent, GLI2 undergo partial proteasome degradation, leading to the formation of repressor forms (GLI3/2R, red), that translocate into the nucleus where they inhibit the transcription of HH target genes. Full-length GLI may also be completely degraded by the proteasome. This process can be mediated by Spop and Cullin 3-based E3 ligase for GLI2 and GLI3, whereas GLI1 can be degraded by β-TrCP, the Numb-activated Itch E3 ubiquitin ligase and by PCAF (see text for details). Upon HH ligand binding (b), PTCH is displaced from the primary cilium, allowing accumulation and activation of SMO. Active SMO promotes a signalling cascade that ultimately leads to translocation of full length (FL) activated forms of GLI (GLIA, green) into the nucleus, where they induce transcription of HH target genes. Abbreviations: CK1, casein kinase 1; GSK3β, glycogen synthase kinase 3β; HH, Hedgehog; PCAF, p300/CREB-binding protein (CBP)-associated factor; PKA, protein kinase A; PTCH, Patched; SMO, Smoothened; Spop, speckle-type POZ protein; SUFU, Suppressor of Fused; β-TrCP, β-transducin repeat-containing protein.

Text mining of the figure suggests these Homo sapiens genes: SMO, SUFU, NUMB, ITCH, GSK3B, GLI2, GLI3, CUL3, SPOP, HHIP, E2F1, HES1, PDGFRA, IGFBP3, IGFBP6, FOXM1, BCL2, NANOG, BMI1, SOX2, MEF2C
